GAB2: pathway-derived functional interactions
Reactome functional interaction network. Organism: Homo sapiens.

- GAB2 acts on [activation, catalysis] AKT1.
- GAB2 acts on [activation] IKZF3, MAP2K1, MAP2K2, PRKCZ, RAP1A, RAP1B, SGMS1, SMPD1, UGCG.
- GAB2 acts on [catalysis] AKT2, AKT3, PRKCE, PRKCG, PRKCI, PRKCQ, PRKD1, PRKD2, PRKD3.
- GAB2 acts on and is inhibited (-) by [activation, inhibition] DOK2.
- GAB2 inhibits (-) [inhibition] IKBKG.
- GAB2 inhibits (-) and is acted on by [activation, inhibition, same complex, shared input] GRB2, SHC1, SOS1, STAT3.
- GAB2 inhibits (-) and is acted on by [activation, inhibition] BCL10, CARD11, FOXO1, MALT1, PDPK1, TRAF6.
- GAB2 is acted on by [activation, catalysis, same complex, shared input] FYN.
- GAB2 is acted on by [activation, catalysis] IGHE.
- GAB2 is acted on by [activation, same complex, shared input] HCK, JAK1.
- GAB2 is acted on by [activation] CD28, CD80, CD86, FCER1A, FCER1G, IL1RAP, IL1RL1, IL33, IL6, IL6R, IL6ST, IRAK1, IRAK4, LMO4, MS4A2, MYD88, RHOA.
- GAB2 is acted on by [catalysis, same complex, shared input] LYN, SYK.
- GAB2 is acted on by [catalysis] IGHV, IGHV1-2, IGHV1-46, IGHV1-69, IGHV2-5, IGHV2-70, IGHV3-11, IGHV3-13, IGHV3-23, IGHV3-30, IGHV3-33, IGHV3-48, IGHV3-53, IGHV3-7, IGHV3-9, IGHV4-34, IGHV4-39, IGHV4-59, IGHV7-81, IGKC, IGKV1-12, IGKV1-16, IGKV1-17, IGKV1-33, IGKV1-39, IGKV1-5, IGKV1D-12, IGKV1D-16, IGKV2-29, IGKV2-30, IGKV2D-28, IGKV2D-30, IGKV2D-40, IGKV3-11, IGKV3-15, IGKV3-20, IGKV3D-20, IGKV4-1, IGKV5-2, IGLC1, IGLC2, IGLC3, IGLC6, IGLC7, IGLV, IGLV1-40, IGLV1-44, IGLV1-47, IGLV1-51, IGLV2-11, IGLV2-14, IGLV2-23, IGLV2-8, IGLV3-1, IGLV3-19, IGLV3-21, IGLV3-25, IGLV3-27, IGLV6-57, IGLV7-43, V1-11, V1-13, V1-16, V1-20, V1-3, V1-5, V1-7, V1-9, V2-11, V2-15, V2-17, V2-19, V2-8, V3-2, V3-3, V3-4, V4-1, V4-2, V4-6, V5-1, V5-4, V5-6.
- GAB2 is functionally linked, without direction, to [activation, catalysis, inhibition] KRAS.
- GAB2 is functionally linked, without direction, to [activation, inhibition] HRAS, NRAS.
- GAB2 is functionally linked, without direction, to [same complex, shared input] ARTN, BCR, CBL, CRK, CRKL, CSF1, CSF1R, CSF2, CSF2RA, CSF2RB, CSF3, CSF3R, ERBB2, ERBB4, ETV6, FLT3, FLT3LG, FRS2, FRS3, GAB3, GDNF, GFRA1, GFRA2, GFRA3, GFRA4, GOLGB1, GRAP2, HGF, IL15, IL15RA, IL2, IL2RA, IL2RB, IL2RG, IL3, IL34, IL3RA, IL5, IL5RA, INPP5D, INPPL1, JAK2, JAK3, KIT, KITLG, LAT2, LCK, MAPK1, MAPK3, MET, NRTN, PIK3CA, PIK3CB, PIK3CD, PIK3R1, PIK3R2, PLCG1, PLCG2, PSPN, PTPN11, RAPGEF1, RASAL2, RET, SHC3, SOS2, SPTBN1, SRC, STAT1, STAT4, STAT5A, STAT5B, STAT6, THOC5, TYK2, YES1.
- GAB2 is functionally linked, without direction, to [same reaction] RAF1, SOCS3.
- GAB2 is inhibited by (-) [inhibition, same complex, shared input] RASA1.